A compound

Properties:
Formula: C5H11O8P
Exact mass: 230.0192
Mol weight: 230.11

Reactions:
ATP + L-Xylulose <=> ADP + this compound (R01901, EC 2.7.1.53)
L-Ribulose 5-phosphate <=> this compound (R03244, EC 5.1.3.22)
3-Dehydro-L-gulonate 6-phosphate + H+ <=> this compound + CO2 (R07125, EC 4.1.1.85)

Pathways:
Pentose and glucuronate interconversions (map00040)
Ascorbate and aldarate metabolism (map00053)
Metabolic pathways (map01100)
Microbial metabolism in diverse environments (map01120)

Modules:
Ascorbate degradation, ascorbate => D-xylulose-5P (M00550)

The compound described above: L-Xylulose 5-phosphate
KEGG compound C03291

Cross-references:
PubChem: 6148
ChEBI: 16593
PDB-CCD: N3U[PDBj]
J-GLOBAL: J652.281E
